Organism: Bos taurus
Type: enzyme
General function: Involved in transcription coactivator activity

Associated metabolites:
Zinc

Protein: PDZ and LIM domain 1 (gene PDLIM1, UniProt A6H7E3, BMDBP02481)